glutaredoxin-like protein NrdH
KEGG ortholog K06191
Symbol: nrdH

Functional classification
- KEGG Orthology (KO) > Not Included in Pathway or Brite > Unclassified: genetic information processing > Protein processing

Genes in model organisms
- Escherichia coli K-12 MG1655: nrdH
- Mycobacterium tuberculosis H37Rv: nrdH

Cross-references
- COG: COG0695

References
- Jordan A et al. Characterization of Escherichia coli NrdH. A glutaredoxin-like protein with a thioredoxin-like activity profile. J Biol Chem 272:18044-50 (1997) PMID:9218434
